MNXR157307: FAD 6

Reaction: Hexadecanoyl-CoA (MNXM1093161) + NADH (MNXM10) + acetyl-CoA (MNXM1104266) + FADH2 (MNXM1105762) = Octadecanoyl-CoA (MNXM1093481) + FAD (MNXM1364149) + CoA (MNXM727276) + NAD(+) (MNXM8)
Not balanced or not checked.
Compounds:
- Hexadecanoyl-CoA (MNXM1093161; biggM:hexdcoa)
- NADH (MNXM10; chebi:57945), C21H27N7O14P2, charge -2, SMILES NC(=O)C1=CN([C@@H]2O[C@H](COP(=O)([O-])OP(=O)([O-])OC[C@H]3O[C@@H](N4C=NC5=C4N=CN=C5N)[C@H](O)[C@@H]3O)[C@@H](O)[C@H]2O)C=CC1
- acetyl-CoA (MNXM1104266; chebi:57288), C23H34N7O17P3S, charge -4, SMILES CC(=O)SCCNC(=O)CCNC(=O)[C@H](O)C(C)(C)COP(=O)([O-])OP(=O)([O-])OC[C@H]1O[C@@H](N2C=NC3=C2N=CN=C3N)[C@H](O)[C@@H]1OP(=O)([O-])[O-]
- FADH2 (MNXM1105762; chebi:58307), C27H33N9O15P2, charge -2, SMILES CC1=CC2=C(C=C1C)N(C[C@H](O)[C@H](O)[C@H](O)COP(=O)([O-])OP(=O)([O-])OC[C@H]1O[C@@H](N3C=NC4=C3N=CN=C4N)[C@H](O)[C@@H]1O)C1=C(N2)C(=O)NC(=O)N1
- Octadecanoyl-CoA (MNXM1093481; biggM:octdcoa)
- FAD (MNXM1364149; chebi:57692), C27H33N9O15P2, charge 0, SMILES CC1=CC2=C(C=C1C)N(C[C@H](O)[C@H](O)[C@H](O)COP(=O)(O)OP(=O)(O)OC[C@H]1O[C@@H](N3C=NC4=C3N=CN=C4N)[C@H](O)[C@@H]1O)C1=NC(=O)NC(=O)C1=N2
- CoA (MNXM727276; chebi:57287), C21H32N7O16P3S, charge -4, SMILES CC(C)(COP(=O)([O-])OP(=O)([O-])OC[C@H]1O[C@@H](N2C=NC3=C2N=CN=C3N)[C@H](O)[C@@H]1OP(=O)([O-])[O-])[C@@H](O)C(=O)NCCC(=O)NCCS
- NAD(+) (MNXM8; chebi:57540), C21H26N7O14P2, charge -1, SMILES NC(=O)C1=CC=C[N+]([C@@H]2O[C@H](COP(=O)([O-])OP(=O)([O-])OC[C@H]3O[C@@H](N4C=NC5=C4N=CN=C5N)[C@H](O)[C@@H]3O)[C@@H](O)[C@H]2O)=C1

The same reaction in each source database:
- BiGG FAD_6 (FAD 6): Acetyl-CoA + Flavin adenine dinucleotide reduced + Nicotinamide adenine dinucleotide - reduced + Hexadecanoyl-CoA = Coenzyme A + Flavin adenine dinucleotide oxidized + Nicotinamide adenine dinucleotide + Octadecanoyl-CoA
